FBLN2 (fibulin 2)
Signalling relations curated in SPIKE. Organism: Homo sapiens.

Interacts with: RCC1 (IP) [PMID 16713569]; ELN (IP) [PMID 16713569]; PRKAR2A (IP) [PMID 16713569]; PRELP (IP) [PMID 16713569]; ZBTB22 (IP) [PMID 16713569]; COL4A1 (IP) [PMID 16713569]; ICA1 (IP) [PMID 16713569]; HSP90AA1 (IP) [PMID 16713569]; HSPG2 (IP) [PMID 16713569]; BTAF1 (IP) [PMID 16713569]; RPL9 (IP) [PMID 16713569]; RPL32 (IP) [PMID 16713569]; LAMA5 (IP) [PMID 16713569]; LAMA1 (IP) [PMID 16713569]; COL18A1 (IP) [PMID 16713569]; RPS10 (IP) [PMID 16713569]; DCLK1 (IP) [PMID 16713569]; COL4A2 (IP) [PMID 16713569]; GOPC (IP) [PMID 16713569]; COL4A4 (IP) [PMID 16713569]; COL4A5 (IP) [PMID 16713569]; BPTF (IP) [PMID 16713569]; PSMG2 (IP) [PMID 16713569]; BCAN (IP) [PMID 16713569]; ANAPC11 (IP) [PMID 16713569]
Interacts with: ENAH (IP) [PMID 16713569]; COL4A3 (IP) [PMID 16713569]; CLTC (IP) [PMID 16713569]; NSD1 (IP) [PMID 16713569]; ATN1 (IP) [PMID 16713569]; FBN1 (IP) [PMID 16713569]; FN1 (IP) [PMID 16713569]; ACOX1 (IP) [PMID 16713569]; NID1 (IP) [PMID 16713569]; VCAN (IP) [PMID 16713569]; COL4A6 (IP) [PMID 16713569]; ACAN (IP) [PMID 16713569]; EP400 (IP) [PMID 16713569]